A drug

Properties
  Formula: C15H12N2O
  Exact mass: 236.0950
  Mol weight: 236.27

Efficacy
  Analgesic, Antiepileptic

Diseases
  Trigeminal neuralgia

Targets
  SCN1A
  SCN2A
  SCN3A
  SCN4A
  SCN5A
  SCN8A
  SCN9A
  SCN10A
  SCN11A

Pathways of the targets
  Dopaminergic synapse (hsa04728)

Metabolism
  Enzyme: CYP3A4

Interactions
  CYP induction: CYP3A4
  Transporter induction: ABCB1

Class
  Neuropsychiatric agent
  DG03199  Antiepileptic agent
  DG02034  Carboxamide antiepileptic
  Metabolizing enzyme substrate
  DG01633  CYP3A/CYP3A4 substrate
  DG02913  CYP3A4 substrate
  Metabolizing enzyme inducer
  DG02853  CYP3A/CYP3A4 inducer
  DG01635  CYP3A4 inducer
  Transporter inducer
  DG01893  ABCB1 inducer

Name of this drug: Carbamazepine (JP19/USP/INN)
KEGG drug D00252
Also called: Equetro (TN); Tegretol (TN)

Products
  CARBAMAZEPINE (A-S Medication Solutions), CARBAMAZEPINE (ANI Pharmaceuticals), CARBAMAZEPINE (ANI Pharmaceuticals), CARBAMAZEPINE (Ajanta Pharma USA), CARBAMAZEPINE (Alembic Pharmaceuticals Limited), CARBAMAZEPINE (Alembic Pharmaceuticals Limited), CARBAMAZEPINE (Alembic Pharmaceuticals), CARBAMAZEPINE (Alembic Pharmaceuticals), CARBAMAZEPINE (American Health Packaging), CARBAMAZEPINE (American Health Packaging), CARBAMAZEPINE (American Health Packaging), CARBAMAZEPINE (Aphena Pharma Solutions - Tennessee), CARBAMAZEPINE (Aphena Pharma Solutions - Tennessee), CARBAMAZEPINE (Apotex Corp.), CARBAMAZEPINE (Apotex Corp.), CARBAMAZEPINE (Ascend Laboratories), CARBAMAZEPINE (Atlantic Biologicals Corps), CARBAMAZEPINE (AvPAK), CARBAMAZEPINE (AvPAK), CARBAMAZEPINE (Bionpharma Inc.,), CARBAMAZEPINE (Bryant Ranch Prepack), CARBAMAZEPINE (Bryant Ranch Prepack), CARBAMAZEPINE (Bryant Ranch Prepack), CARBAMAZEPINE (Bryant Ranch Prepack), CARBAMAZEPINE (Bryant Ranch Prepack), CARBAMAZEPINE (Bryant Ranch Prepack), CARBAMAZEPINE (Bryant Ranch Prepack), CARBAMAZEPINE (Bryant Ranch Prepack), CARBAMAZEPINE (Bryant Ranch Prepack), CARBAMAZEPINE (Bryant Ranch Prepack), CARBAMAZEPINE (Bryant Ranch Prepack), CARBAMAZEPINE (Bryant Ranch Prepack), CARBAMAZEPINE (Bryant Ranch Prepack), CARBAMAZEPINE (Bryant Ranch Prepack), CARBAMAZEPINE (Cardinal Health 107), CARBAMAZEPINE (Chartwell Governmental & Specialty RX), CARBAMAZEPINE (Chartwell RX), CARBAMAZEPINE (Coupler LLC), CARBAMAZEPINE (Coupler LLC), CARBAMAZEPINE (Coupler LLC), CARBAMAZEPINE (Coupler), CARBAMAZEPINE (Epic Pharma), CARBAMAZEPINE (Golden State Medical Supply), CARBAMAZEPINE (Golden State Medical Supply), CARBAMAZEPINE (Golden State Medical Supply), CARBAMAZEPINE (Golden State Medical Supply), CARBAMAZEPINE (Ingenus Pharmaceuticals), CARBAMAZEPINE (Jubilant Cadista Pharmaceuticals), CARBAMAZEPINE (Major Pharmaceuticals), CARBAMAZEPINE (Major Pharmaceuticals), CARBAMAZEPINE (NCS HealthCare of KY), CARBAMAZEPINE (NCS HealthCare of KY), CARBAMAZEPINE (NIVAGEN PHARMACEUTICALS), CARBAMAZEPINE (Northstar Rx LLC), CARBAMAZEPINE (Northstar Rx LLC), CARBAMAZEPINE (NuCare Pharmaceuticals), CARBAMAZEPINE (NuCare Pharmaceuticals), CARBAMAZEPINE (Oryza Pharmaceuticals), CARBAMAZEPINE (PD-Rx Pharmaceuticals), CARBAMAZEPINE (Preferred Pharmaceuticals), CARBAMAZEPINE (Preferred Pharmaceuticals), CARBAMAZEPINE (Proficient Rx LP), CARBAMAZEPINE (REMEDYREPACK), CARBAMAZEPINE (REMEDYREPACK), CARBAMAZEPINE (REMEDYREPACK), CARBAMAZEPINE (REMEDYREPACK), CARBAMAZEPINE (REMEDYREPACK), CARBAMAZEPINE (REMEDYREPACK), CARBAMAZEPINE (REMEDYREPACK), CARBAMAZEPINE (REMEDYREPACK), CARBAMAZEPINE (REMEDYREPACK), CARBAMAZEPINE (REMEDYREPACK), CARBAMAZEPINE (Rising Pharma Holdings), CARBAMAZEPINE (Sun Pharmaceutical Industries), CARBAMAZEPINE (Teva Pharmaceuticals USA), CARBAMAZEPINE (Torrent Pharmaceuticals Limited), CARBAMAZEPINE (Torrent Pharmaceuticals Limited), CARBAMAZEPINE (Umedica Laboratories USA), CARBAMAZEPINE (Unichem Pharmaceuticals (USA)), CARBAMAZEPINE (Upsher-Smith Laboratories), CARBAMAZEPINE (Zydus Lifesciences Limited), CARBAMAZEPINE (Zydus Pharmaceuticals (USA)), CARBAMAZEPINE (direct rx), CARBAMAZEPINE ER (Bostal LLC), CARBAMAZEPINE ER (Chartwell RX), EPITOL (Teva Pharmaceuticals USA)

Classification
  Anatomical Therapeutic Chemical (ATC) classification > N NERVOUS SYSTEM > N03 ANTIEPILEPTICS > N03A ANTIEPILEPTICS > N03AF Carboxamide derivatives > N03AF01 Carbamazepine
  USP drug classification > Anticonvulsants > Sodium Channel Agents > Carbamazepine
  USP drug classification > Bipolar Agents > Mood Stabilizers > Carbamazepine
  USP drug classification > Central Nervous System Agents > Central Nervous System Agents, Other > Carbamazepine
  Therapeutic category of drugs in Japan > 1  Agents affecting nervous system and sensory organs > 11  Agents affecting central nervous system > 113  Antiepileptics > 1139  Others
  Therapeutic category of drugs in Japan > 1  Agents affecting nervous system and sensory organs > 11  Agents affecting central nervous system > 117  Psychotropics > 1179  Others
  Drug groups > Neuropsychiatric agent > DG03199  Antiepileptic agent > DG02034  Carboxamide antiepileptic
  Drug groups > Metabolizing enzyme substrate > DG01633  CYP3A/CYP3A4 substrate > DG02913  CYP3A4 substrate
  Drug groups > Metabolizing enzyme inducer > DG02853  CYP3A/CYP3A4 inducer > DG01635  CYP3A4 inducer
  Drug groups > Transporter inducer > DG01893  ABCB1 inducer
  Drug classes > Neuropsychiatric agent > DG03199  Antiepileptic agent
  Target-based classification of drugs > Ion channels > Voltage-gated ion channels > Sodium channels > SCN1A
  Target-based classification of drugs > Ion channels > Voltage-gated ion channels > Sodium channels > SCN2A
  Target-based classification of drugs > Ion channels > Voltage-gated ion channels > Sodium channels > SCN3A
  Target-based classification of drugs > Ion channels > Voltage-gated ion channels > Sodium channels > SCN4A
  Target-based classification of drugs > Ion channels > Voltage-gated ion channels > Sodium channels > SCN5A
  Target-based classification of drugs > Ion channels > Voltage-gated ion channels > Sodium channels > SCN8A
  Target-based classification of drugs > Ion channels > Voltage-gated ion channels > Sodium channels > SCN9A
  Target-based classification of drugs > Ion channels > Voltage-gated ion channels > Sodium channels > SCN10A
  Target-based classification of drugs > Ion channels > Voltage-gated ion channels > Sodium channels > SCN11A
  Drugs listed in the Japanese Pharmacopoeia > Chemicals
  Drug metabolizing enzymes and transporters [br08309.html] > Drug metabolizing enzymes
  Drug metabolizing enzymes and transporters [br08309.html] > Drug transporters
  Pharmacogenomic biomarkers [br08341.html] > Polymorphisms and mutations affecting drug response

Comment
  Carboxamide derivative
  Same as: C06868
  Therapeutic category: 1139 1179
  ATC code: N03AF01
  Product: D00252<JP/US>

Cross-references
  CAS: 298-46-4
  PubChem: 7847318
  ChEBI: 3387
  PDB-CCD: N6W[PDBj]
  LigandBox: D00252
  J-GLOBAL: J8.590A
